Protein: gcn2
Organism: Schizosaccharomyces pombe
Source: Gene Ontology annotations (PomBase)
Regulator gene: SPBC36B7.09, eIF2 alpha kinase Gcn2

Targets (2):
- tif211 (SPAC3G9.09c), translation initiation factor eIF2 subunit alpha: target of eukaryotic translation initiation factor 2alpha kinase activity, mutant phenotype, during or as part of cellular response to glucose starvation, G1 to G0 transition, PMID 23687372; target of eukaryotic translation initiation factor 2alpha kinase activity, direct assay, during or as part of cellular response to amino acid starvation, negative regulation of cytoplasmic translational initiation, PMID 28771613
- gcn3 (SPCC11E10.07c), translation initiation factor eIF2B alpha subunit Gcn3: target of eukaryotic translation initiation factor 2alpha kinase activity, experiment, during or as part of cellular response to amino acid starvation, GCN2-mediated signaling, PMID 33534698; target of eukaryotic translation initiation factor 2alpha kinase activity, experiment, during or as part of cellular response to leucine starvation, GCN2-mediated signaling, PMID 33534698
